ST8SIA2
Organism: Homo sapiens
Identifier: Q92186
Protein name: Alpha-2,8-sialyltransferase 8B

Regulation collected from pathway and interaction resources:
- AR (Androgen receptor) regulates transcription of ST8SIA2 [HTRIdb; PMID 20610535]
- TFAP2D (Transcription factor AP-2-delta) induces transcription of ST8SIA2 [ExTRI, SIGNOR; PMID 24462686]

Intercellular roles and location: ecm, extracellular, intracellular, plasma membrane, secreted, transmembrane